MNXR163590: reaction in the MetaNetX namespace

Reaction: Triacylated phosphatidyl-myo-inositol trimannoside + GDP = Triacylated phosphatidyl-myo-inositol dimannoside + GDP-D-mannose
Not balanced or not checked.
Compounds:
- Triacylated phosphatidyl-myo-inositol trimannoside (MNXM1096707; keggG:G13103)
- GDP (MNXM1103287; keggG:G10620)
- Triacylated phosphatidyl-myo-inositol dimannoside (MNXM1096712; keggG:G13108)
- GDP-D-mannose (MNXM731352; keggG:G10614)
EC numbers: 2.4.1.-

The same reaction in each source database:
- KEGG R11994: GDP-D-mannose + Triacylated phosphatidyl-myo-inositol dimannoside <=> GDP + Triacylated phosphatidyl-myo-inositol trimannoside
